MNXR198276: Acyl-CoA dehydrogenase (butanoyl-CoA)

Reaction: NADH + (2E)-butenoyl-CoA + H(+) = butanoyl-CoA + NAD(+)
Mass and charge balanced.
Compounds:
- NADH (MNXM10; chebi:57945), C21H27N7O14P2, charge -2, SMILES NC(=O)C1=CN([C@@H]2O[C@H](COP(=O)([O-])OP(=O)([O-])OC[C@H]3O[C@@H](N4C=NC5=C4N=CN=C5N)[C@H](O)[C@@H]3O)[C@@H](O)[C@H]2O)C=CC1
- (2E)-butenoyl-CoA (MNXM1363936; chebi:57332), C25H36N7O17P3S, charge -4, SMILES C/C=C/C(=O)SCCNC(=O)CCNC(=O)[C@H](O)C(C)(C)COP(=O)([O-])OP(=O)([O-])OC[C@H]1O[C@@H](N2C=NC3=C2N=CN=C3N)[C@H](O)[C@@H]1OP(=O)([O-])[O-]
- H(+) (MNXM1; mnx:PROTON), H, charge 1, SMILES [H+]
- butanoyl-CoA (MNXM1104300; chebi:57371), C25H38N7O17P3S, charge -4, SMILES CCCC(=O)SCCNC(=O)CCNC(=O)[C@H](O)C(C)(C)COP(=O)([O-])OP(=O)([O-])OC[C@H]1O[C@@H](N2C=NC3=C2N=CN=C3N)[C@H](O)[C@@H]1OP(=O)([O-])[O-]
- NAD(+) (MNXM8; chebi:57540), C21H26N7O14P2, charge -1, SMILES NC(=O)C1=CC=C[N+]([C@@H]2O[C@H](COP(=O)([O-])OP(=O)([O-])OC[C@H]3O[C@@H](N4C=NC5=C4N=CN=C5N)[C@H](O)[C@@H]3O)[C@@H](O)[C@H]2O)=C1
EC numbers: 1.3.1.44 (trans-2-enoyl-CoA reductase (NAD(+))); 1.3.1.9 (enoyl-[acyl-carrier-protein] reductase (NADH)); 1.3.8.1 (short-chain acyl-CoA dehydrogenase); 1.3.99.2 (Transferred entry: 1.3.8.1)

The same reaction in each source database:
- BiGG ACOAD1 (Acyl-CoA dehydrogenase (butanoyl-CoA)): Butanoyl-CoA + Nicotinamide adenine dinucleotide = Crotonoyl-CoA + H+ + Nicotinamide adenine dinucleotide - reduced
- KEGG R01171 (butanoyl-CoA:NAD+ trans-2-oxidoreductase): Butanoyl-CoA + NAD+ <=> Crotonoyl-CoA + NADH + H+
- MetaCyc RXN-12558 (crotonyl-CoA reductase (NAD+)): butanoyl-CoA + NAD+ <= crotonyl-CoA + NADH + H+
- Rhea 52572: butanoyl-CoA + NAD(+) = (2E)-butenoyl-CoA + NADH + H(+)
- ModelSEED rxn00868 (Butanoyl-CoA:(acceptor) 2,3-oxidoreductase; Butanoyl-CoA:NAD+ trans-2-oxidoreductase; R01171; acyl-CoA dehydrogenase (butanoyl-CoA); butanoyl-CoA:NAD+ trans-2-oxidoreductase; crotonyl-CoA reductase (NAD+)): NAD + Butyryl-CoA = NADH + H+ + Crotonyl-CoA
- ModelSEED rxn23000 (crotonyl-CoA reductase (NAD+); Butanoyl-CoA:(acceptor) 2,3-oxidoreductase; Butanoyl-CoA:NAD+ trans-2-oxidoreductase; RXN-12558.m; acyl-CoA dehydrogenase (butanoyl-CoA); butanoyl-CoA:NAD+ trans-2-oxidoreductase): NAD + Butyryl-CoA = NADH + H+ + Crotonyl-CoA
- VMH ACOAD1: h + Nicotinamide adenine dinucleotide - reduced + crotonoyl-CoA(4-) => Nicotinamide adenine dinucleotide + Butanoyl-CoA
- VMH ACOAD1i: h + Nicotinamide adenine dinucleotide - reduced + crotonoyl-CoA(4-) => Nicotinamide adenine dinucleotide + Butanoyl-CoA
